Organism: Homo sapiens

Regulation collected from pathway and interaction resources:
AR (Androgen receptor) regulates transcription of [this gene product] [HTRIdb; PMID 20610535]
MYC (Myc proto-oncogene protein) induces transcription of [this gene product] [DoRothEA-A, HTRI, HTRIdb, RegNetwork, TRED, DoRothEA confidence A; PMID 12747840]
hsa-miR-101-3p targets the mRNA of [this gene product] [miRTarBase; PMID 32308563]

Intercellular roles and location: intracellular, transmembrane

Target: ENTPD7
Identifier: Q9NQZ7
Protein name: Ectonucleoside triphosphate diphosphohydrolase 7